MNXR105377: 3Alpha, 7Alpha, 12Alpha-Trihydroxy-5Beta-Cholest-24-Enoyl Coenzyme A Hydratase

Reaction: 3alpha,7alpha,12alpha-trihydroxy-5beta-cholest-24-en-26-oyl-CoA + H2O = (24R,25R)-3alpha,7alpha,12alpha,24-tetrahydroxy-5beta-cholestan-26-oyl-CoA + 4 H(+)
Mass and charge balanced.
EC numbers: 4.2.1.107 (3alpha,7alpha,12alpha-trihydroxy-5beta-cholest-24-enoyl-CoA hydratase)

The same reaction in each source database:
- BiGG HMR_1644 (3Alpha, 7Alpha, 12Alpha-Trihydroxy-5Beta-Cholest-24-Enoyl Coenzyme A Hydratase): 3alpha,7alpha,12alpha,24-Tetrahydroxy-5beta-cholestanoyl-CoA = H2O H2O + 3alpha,7alpha,12alpha-Trihydroxy-5beta-cholest-24-enoyl-CoA
- BiGG r0744 ((24R,25R)-3alpha,7alpha,12alpha,24-tetrahydroxy-5beta-cholestanoyl- CoA hydro-lyase Bile acid biosynthesis): 3alpha,7alpha,12alpha,24-Tetrahydroxy-5beta-cholestanoyl-CoA = H2O H2O + 3alpha,7alpha,12alpha-Trihydroxy-5beta-cholest-24-enoyl-CoA
